MNXR186392: reaction in the MetaNetX namespace

Reaction: N-acetyl-beta-D-glucosamine 6-phosphate (MNXM1364174) [side 1] + Protein-Histidines (MNXM680853) [side 1] = H(+) (MNXM1) [side 1] + N-acetyl-beta-D-glucosamine (MNXM2138) [side 2] + N(pros)-phospho-L-histidine residue (MNXM726468) [side 1]
Mass and charge balanced. Transport between compartments.

The same reaction in each source database:
- ModelSEED rxn45606: N-Acetyl-beta-D-glucosamine [outside] + PTSH-PHOSPHORYLATED [inside] = Protein-Histidines [inside] + N-acetyl-beta-D-glucosamine 6-phosphate [inside]
